Succinate Accumulation
Key event 2243, AOP-Wiki

Level of organisation: Cellular
Upstream events: Succinate dehydrogenase, inhibited
Downstream events: Increase, DNA methyltransferase inhibition; Inhibition, Prolyl hydroxylases

Part of:
- Succinate dehydrogenase inactivation leads to cancer by promoting EMT (AOP 474, as key event)
- Succinate dehydrogenase inactivation leads to cancer through hypoxic-like mechanisms (AOP 546, as key event)